Pathway figure: Reconstruction of essential metabolic pathways and functions, based on TraDIS-predicted essential genes in B
Paper: The essential genomic landscape of the commensal Bifidobacterium breve UCC2003. Lorena Ruiz, et al. Sci Rep. 2017;7:5648. PMC5514069, F2
Candidate Homo sapiens genes, from OCR of the figure and alias matching: MET, RASA1, PRKG1, AGA, BRAP, TNK2, WDTC1, ZBTB22, NT5C2, GPI, ENO1, FAS, MFAP1, CP, FES, UPP1, ENO4, PNP, ENO3, ENO2

Caption: Reconstruction of essential metabolic pathways and functions, based on TraDIS-predicted essential genes in B. breve UCC2003. Gene names or locus tags are represented in red and metabolic intermediates in grey. Dashed arrows summarize multiple reactions. Panels A and B represent the essential central carbohydrate utilization pathways, bifid shunt and pentose phosphate pathway, respectively. Panel C represents essential steps within amino acid metabolism and biosynthesis pathways. Panel D highlights essential steps mapped onto nucleotide metabolic pathways.
